Protein: MYH10 (myosin heavy chain 10)
Organism: Homo sapiens
Source: PhosphoSitePlus regulatory sites
Protein type: Motility/polarity/chemotaxis; Motor
UniProt: P35580

Modified sites with a known effect (9):
- K1104 ubiquitylation: LKLQLAKkEEELQGA | domain Myosin_tail_1 | function: protein degradation | PMID 26676607
- T1847 phosphorylation: ANKLVRRtEKKLKEI | domain Myosin_tail_1 | function: molecular association, regulation; intracellular localization | process: cell cycle regulation | protein binding: MYH10 (disrupted); Survivin (disrupted) | PMID 34343568
- S1935 phosphorylation: LRRGGPIsFSSSRSG | function: molecular association, regulation; intracellular localization | process: cytoskeletal reorganization | protein binding: MYH10 (induced); ACTA1 (induced) | PMID 25869664; 30655296
- S1937 phosphorylation: RGGPISFsSSRSGRR | function: molecular association, regulation; intracellular localization; activity, inhibited | process: cytoskeletal reorganization | protein binding: MYH10 (induced); ACTA1 (induced) | PMID 16611744; 25869664; 30655296
- S1938 phosphorylation: GGPISFSsSRSGRRQ | process: cytoskeletal reorganization | note: poorly defined actomyosin bundles distributed throughout the cell | PMID 25869664
- S1939 phosphorylation: GPISFSSsRSGRRQL | process: cytoskeletal reorganization | note: poorly defined actomyosin bundles distributed throughout the cell | PMID 25869664
- S1952 phosphorylation: QLHLEGAsLELSDDD | process: cytoskeletal reorganization | note: poorly defined actomyosin bundles distributed throughout the cell | PMID 25869664
- S1956 phosphorylation: EGASLELsDDDTESK | function: molecular association, regulation; intracellular localization | process: cytoskeletal reorganization | protein binding: MYH10 (induced); ACTA1 (induced) | PMID 25869664; 30087119; 30655296
- S1975 phosphorylation: NETQPPQsE______ | process: cytoskeletal reorganization | note: downregulates filament assembly | PMID 30087119
